Erythromycin salnacedin (USAN)
KEGG drug D04054
Also called: Erythromycin salnacedin dihydrate

Properties:
* Formula: C37H67NO13. C12H13NO5S. 2H2O
* Exact mass: 1052.5338
* Mol weight: 1053.26

Efficacy:
* Antibacterial, Protein biosynthesis inhibitor

Targets:
* 50S ribosomal subunit

Pathways of the targets:
* Ribosome (ko03010)

Metabolism:
* Enzyme: CYP3A

Interactions:
* CYP inhibition: CYP3A
* Transporter inhibition: ABCB1

Class:
* Antibacterial
* DG01551  Macrolide antibiotic
* DG01874  14-membered ring macrolide antibiotic
* Metabolizing enzyme substrate
* DG01633  CYP3A/CYP3A4 substrate
* Metabolizing enzyme inhibitor
* DG02852  CYP3A/CYP3A4 inhibitor
* Transporter inhibitor
* DG01622  ABCB1 inhibitor

Classification:
* Anatomical Therapeutic Chemical (ATC) classification > D DERMATOLOGICALS > D10 ANTI-ACNE PREPARATIONS > D10A ANTI-ACNE PREPARATIONS FOR TOPICAL USE > D10AF Antiinfectives for treatment of acne > D10AF02 Erythromycin
* Anatomical Therapeutic Chemical (ATC) classification > J ANTIINFECTIVES FOR SYSTEMIC USE > J01 ANTIBACTERIALS FOR SYSTEMIC USE > J01F MACROLIDES, LINCOSAMIDES AND STREPTOGRAMINS > J01FA Macrolides > J01FA01 Erythromycin
* Anatomical Therapeutic Chemical (ATC) classification > S SENSORY ORGANS > S01 OPHTHALMOLOGICALS > S01A ANTIINFECTIVES > S01AA Antibiotics > S01AA17 Erythromycin
* Drug groups > Antibacterial > DG01551  Macrolide antibiotic > DG01874  14-membered ring macrolide antibiotic > DG00436  Erythromycin
* Drug groups > Metabolizing enzyme substrate > DG01633  CYP3A/CYP3A4 substrate > DG00436  Erythromycin
* Drug groups > Metabolizing enzyme inhibitor > DG02852  CYP3A/CYP3A4 inhibitor > DG00436  Erythromycin
* Drug groups > Transporter inhibitor > DG01622  ABCB1 inhibitor > DG00436  Erythromycin
* Antimicrobials > Antibacterials > Protein biosynthesis inhibitor > Macrolide
* Drug metabolizing enzymes and transporters [br08309.html] > Drug metabolizing enzymes
* Drug metabolizing enzymes and transporters [br08309.html] > Drug transporters

Comment:
* ATC code: D10AF02 J01FA01 S01AA17
* Chemical structure group: DG00436
* Product (DG00436): D00140<JP/US> D01361<JP/US> D02009<JP/US> D02184<JP>

Cross-references:
* CAS: 149908-23-6
* PubChem: 47206014
* LigandBox: D04054
